hsa-miR-4496
Organism: Homo sapiens
Identifier: MIMAT0019031

Regulation collected from pathway and interaction resources:
- E2F1 (Transcription factor E2F1) induces transcription of hsa-miR-4496 [TransmiR; PMID 26122663]